Curated chemical-gene interactions, Comparative Toxicogenomics Database
Organism: organism not stated

Interactions in context:
- the compound binds to and results in increased activity of ADCY10 protein (PMID 12519749)

Compound: sodium bisulfite (MeSH C009279)
